Organism: Methanoculleus marisnigri (strain ATCC 35101 / DSM 1498 / JR1)

Sub-pathway: GMP from XMP (L-Gln route)
Step 1 of 1: GMP synthase [glutamine-hydrolyzing] subunit A, gene guaAA (Memar_0736), UniProt A3CTG9, EC 6.3.5.2
  XMP + L-glutamine + ATP + H2O = GMP + L-glutamate + AMP + diphosphate + 2 H(+) [RHEA:11680]
  Evidence for the pathway: by sequence model
Step 1 of 1: GMP synthase [glutamine-hydrolyzing] subunit B, gene guaAB (Memar_1900), UniProt A3CWS6, EC 6.3.5.2
  XMP + L-glutamine + ATP + H2O = GMP + L-glutamate + AMP + diphosphate + 2 H(+) [RHEA:11680]
  Function: Catalyzes the synthesis of GMP from XMP.
  Evidence for the pathway: by sequence model

Pathway: GMP biosynthesis (purine metabolism) in Methanoculleus marisnigri (strain ATCC 35101 / DSM 1498 / JR1).
